PPARA (Homo sapiens): relations recorded in PhosphoSitePlus

PPARA has its phosphorylation controlled by GSK3A [PMID 30745182]; PRKCA [PMID 15131257]; PRKCB [PMID 15131257].